DNA translocase FtsK (ftsK, b0890, UniProt P46889)

Organism: Escherichia coli K-12 MG1655
General function: response to salt stress
Specific function: Essential cell division protein that coordinates cell division and chromosome segregation. The N-terminus is involved in assembly of the cell-division machinery. The C-terminus functions as a DNA motor that moves dsDNA in an ATP-dependent manner towards the dif recombination site, which is located within the replication terminus region. Translocation stops specifically at Xer-dif sites, where FtsK interacts with the Xer recombinase, allowing activation of chromosome unlinking by recombination. FtsK orienting polar sequences (KOPS) guide the direction of DNA translocation. FtsK can remove proteins from DNA as it translocates, but translocation stops specifically at XerCD-dif site, thereby preventing removal of XerC and XerD from dif. Stoppage of translocation is accompanied by a reduction in ATPase activity. Also stimulates topoisomerase 4 activity. Required for the targeting of FtsQ, FtsL and FtsI to the septum.

Gene Ontology
Function: ATP binding; ATPase activity; cell cycle; cell division; cell separation after cytokinesis; cellular response to antibiotic; chromosome segregation; DNA binding; DNA translocase activity; double-stranded DNA-dependent ATPase activity; identical protein binding; integral component of plasma membrane; membrane; metabolic process; plasma membrane; positive regulation of catalytic activity; positive regulation of transcription, DNA-templated; response to osmotic stress; response to salt stress; sequence-specific DNA binding